# Neurog3 (neurogenin 3)

Organism: Mus musculus
Source: TRRUST v2
Content: regulatory links found by sentence-based text mining and checked by hand

Activated targets (6):
- Neurod1 (neurogenic differentiation 1): PMID 10757813
- Pax4 (paired box 4): PMID 12837760
- Insm1 (insulinoma-associated 1): PMID 17300785
- Insm2 (insulinoma-associated 2): PMID 21343251
- Atoh8 (atonal bHLH transcription factor 8): PMID 18560595
- Vsx2 (visual system homeobox 2): PMID 19028584
